Abiraterone Acetate
organism not stated, Comparative Toxicogenomics Database, MeSH D000069501

Abiraterone Acetate results in decreased activity of protein:
- CYP17A1 (PMID 18985049)
